Dnr regulon
Cupriavidus taiwanensis, RegPrecise 3

Biological process: Denitrification
Effector: Nitric oxide
Regulator family: CRP
Regulog: Dnr - Ralstonia
Regulator type: Transcription factor
Regulation mode: activator
Size: 9 genes in 1 operons
Method: comparative genomics reconstruction; positions are relative to the first gene's start codon

Regulated operons:
- nirS-nirC-nirF-nirD-nirG-nirH-nirJ-nirN-nirE. Site: GTTTGATGACAGTCAATC at -123 (score 4.5). Genes: nirS (RALTA_B2049): Nitrite reductase NirS (Cytochrome cd1); nirC (RALTA_B2050): cytochrome c, nitrite reductase associated (NirC); nirF (RALTA_B2051): heme d1 biosynthesis protein (NirF); nirD (RALTA_B2052): heme d1 biosynthesis protein (NirD); nirG (RALTA_B2053): heme d1 biosynthesis protein (NirG); nirH (RALTA_B2054): heme d1 biosynthesis protein (NirH); nirJ (RALTA_B2055): heme d1 biosynthesis protein (NirJ); nirN (RALTA_B2056): C-type cytochrome (NirN); nirE (RALTA_B2057): Uroporphyrin-III C-methyltransferase.
